Pathway figure: Ingenuity Pathway Analyses: Details are as in
Paper: Unpredictable neonatal stress enhances adult anxiety and alters amygdala gene expression related to serotonin and GABA. Emma C Sarro, et al. Neuroscience. ;258:147-161. PMC4050971, Figure 4
Candidate Homo sapiens genes, from OCR of the figure and alias matching: CP, RHO, RTKN, FAM219A, RIC3, PTCH1, UEVLD, ZC3H15, TNNT1, GPR108, PHF23, TMEM98, RPS4X, CADM3, DEDD, CADM4, ARRDC3

Caption: Ingenuity Pathway Analyses: Details are as in . This is network 3 from the IPA analysis. There were three major canonical signaling pathways associated with the phenotype including GABA, RhoA and Calcium. Similar to , the associated disease states are directly related to anxiety disorders (e.g. generalized anxiety; anxiety disorders; panic disorder) or have an anxiety related components.
